Compound: Chlorophacinone
KEGG compound C18514

## Properties
Formula: C23H15ClO3
Exact mass: 374.0710
Mol weight: 374.81

## Classification
Pesticides > Pesticides > Rodenticides > Others

## Cross-references
CAS: 3691-35-8
PubChem: 124489188
ChEBI: 81796
